A KEGG ortholog group

## Functional classification
  KEGG Orthology (KO) > Brite Hierarchies > Protein families: metabolism > Peptidases and inhibitors
  Peptidases and inhibitors > Cysteine peptidases > Family C2: calpain family

The ortholog described above: calpain, invertebrate
KEGG ortholog K08585
Symbol: CAPNN
EC: 3.4.22.-

## Genes in model organisms
  Drosophila melanogaster (fruit fly): CalpA, CalpB
  Caenorhabditis elegans (nematode): clp-1, clp-6

## References
  Jekely G and Friedrich P. Characterization of two recombinant Drosophila calpains. CALPA and a novel homolog, CALPB. J Biol Chem 274:23893-900 (1999) doi:10.1074/jbc.274.34.23893
